hypothetical protein (PA3728)

Organism: Pseudomonas aeruginosa PAO1
Location: Cytoplasmic Membrane
Specific function: ATPase activity, ATP binding

Gene Ontology
Function: ATPase activity; ATP binding